Organism: Homo sapiens

Regulation collected from pathway and interaction resources:
- MYC (Myc proto-oncogene protein) activates [this gene product] [SPIKE; PMID 17093053]
- Signalling regulators without a cited paper, each inhibits [this gene product]: SNCA [Wang]
- AR (Androgen receptor) regulates transcription of [this gene product] [HTRIdb; PMID 20610535]
- Small molecules without a cited paper, each acts on [this gene product]: 11556711, 25183872, 387447 [CancerDrugsDB]
- Binding partners, no direction known: PAAF1 [HINT, IntAct, SPIKE, Wang; PMID 17353931, 33961781, 35271311, 17145710]; PSMA2 [HINT, Wang; PMID 33961781, 35271311]; PSMA6 [HINT, Wang; PMID 27791164, 28292943, 29636472, 30479383, 32783951, 35271311, 35477760, 35858375]; PSMB2 [HINT, Wang; PMID 35271311, 35858375]; PSMC1 [HINT, Wang; PMID 26496610, 33961781, 35271311]; PSMC2 [HINT, Wang; PMID 33961781, 35271311]; PSMC3 [HINT, Wang; PMID 28292943, 33961781, 35271311]; PSMC4 [HINT, Wang; PMID 27428775, 27791164, 28292943, 28541292, 29636472, 30479383, 32783951, 33961781, 35271311, 35477760, 35858375]; PSMC5 [HINT, Wang; PMID 28292943, 33961781, 35271311]; PSMC6 [HINT, Wang; PMID 20890303, 27428775, 27791164, 28292943, 28541292, 29636472, 30479383, 32783951, 33961781, 35271311, 35477760, 35858375]; PSMD1 [HINT, Wang; PMID 33961781, 35271311]; PSMD10 [HINT, IntAct, SPIKE, Wang; PMID 17353931, 19490896, 28292943, 33961781, 35271311, 17145710]; PSMD11 [HINT, Wang; PMID 27342858, 27428775, 27791164, 28292943, 28541292, 29636472, 30479383, 32783951, 33961781, 35271311, 35477760, 35858375]; PSMD13 [HINT, HPRD, IntAct, SPIKE, Wang; PMID 17353931, 27342858, 27428775, 27791164, 28292943, 28541292, 29636472, 30479383, 32783951, 33961781, 35271311, 35477760, 35858375, 16501559]; PSMD14 [HINT, Wang; PMID 19615732, 26496610, 27342858, 27428775, 27791164, 28292943, 28541292, 29636472, 30479383, 32783951, 33961781, 35271311, 35477760, 35858375]; PSMD2 [HINT, Wang; PMID 33961781, 35271311]; PSMD3 [HINT, Wang; PMID 33961781, 35271311]; PSMD4 [HINT, IntAct, SPIKE, Wang; PMID 16990800, 33961781, 35271311]; PSMD5 [HINT, Wang; PMID 19490896, 33961781]; PSMD6 [HINT, IntAct, SPIKE, Wang; PMID 17353931, 28292943, 33961781, 35271311, 17145710]; PSMD7 [HINT, Wang; PMID 19615732, 27342858, 27428775, 27791164, 28292943, 28541292, 29636472, 30479383, 32783951, 33961781, 35271311, 35477760, 35858375]; PSMD8 [HINT, Wang; PMID 28292943, 33961781]; PSMD9 [HINT, Wang; PMID 33961781, 35271311]; TRAF6 [CancerCellMap, HINT, HPRD, InnateDB, NetPath, SPIKE, Wang; PMID 14743216, 17353931, 17145710]; UCHL5 [HINT, Wang; PMID 18922472, 19490896, 19615732, 33961781, 35271311]

Intercellular roles and location: ecm, intracellular
NetPath pathways: Tumor necrosis factor (TNF) alpha

Target: PSMD12
Identifier: O00232
Protein name: 26S proteasome non-ATPase regulatory subunit 12